Gentianamine
KEGG compound C09961

[Properties]
* Formula: C11H11NO3
* Exact mass: 205.0739
* Mol weight: 205.21

[Cross-references]
* CAS: 22952-54-1
* PubChem: 12147
* ChEBI: 5316
* KNApSAcK: C00001976
* NIKKAJI: J19.881A
